Pathway figure: Proposed model indicating some important metabolic pathways affected by acute alcohol consumption
Paper: GC–MS-based urinary organic acid profiling reveals multiple dysregulated metabolic pathways following experimental acute alcohol consumption. Cindy Irwin, et al. Sci Rep. 2018;8:5775. PMC5893584, F5

Caption: Proposed model indicating some important metabolic pathways affected by acute alcohol consumption. Up- or down-regulated metabolites are shown in red. Abbreviations used: MCT, monocarboxylic acid transporter; four-figure numbers (e.g. 2.6.1.42) refer to the IUBMB enzyme nomenclature (EC number); S, main catabolic pathway of isoleucine; R, minor catabolic pathway of isoleucine, which may act as a safety valve for overflow of accumulating metabolites from the S-pathway. Credit for images used: Kidney – ID 20446327 © Natis76 | Dreamstime.com; Muscle – ID 69693231 © Tigatelu | Dreamstime.com; Liver & Digestive system – ID 43552467 © Bluezace | Dreamstime.com.
